Reaction: L-alanine + L-phenylalanine + L-tyrosine = Tyrosyl-Alaninyl-Phenylalanine + 2 H2O
Mass and charge balanced.
Compounds:
- L-alanine (MNXM1105732; chebi:57972), C3H7NO2, charge 0, SMILES C[C@H]([NH3+])C(=O)[O-]
- L-phenylalanine (MNXM741664; chebi:58095), C9H11NO2, charge 0, SMILES [NH3+][C@@H](CC1=CC=CC=C1)C(=O)[O-]
- L-tyrosine (MNXM76; chebi:58315), C9H11NO3, charge 0, SMILES [NH3+][C@@H](CC1=CC=C(O)C=C1)C(=O)[O-]
- Tyrosyl-Alaninyl-Phenylalanine (MNXM744958; biggM:tyralaphe), C21H25N3O5, charge 0, SMILES C[C@H](NC(=O)[C@H](N)CC1=CC=C(O)C=C1)C(=O)N[C@H](CC1=CC=CC=C1)C(=O)O
- H2O (WATER; mnx:WATER), H2O, charge 0, SMILES [H]O[H]

The same reaction in each source database:
- BiGG: L-Alanine + L-Phenylalanine + L-Tyrosine = 2 H2O H2O + Tyrosyl-Alaninyl-Phenylalanine
- VMH: 2 Water + Tyrosyl-Alaninyl-Phenylalanine => L-alanine + L-tyrosine + L-phenylalanine

Names: Metabolism (Formation/Degradation) of TyrAlaPhe

Source identifiers: BiGG TYRALAPHEr, VMH TYRALAPHEr
MetaNetX MNXR163127
